Organism: Homo sapiens
Type: enzyme
General function: Involved in oxidoreductase activity
Domains: NAD_binding_1 (PF00175), FAD_binding_1 (PF00667), Flavodoxin_1 (PF00258), NO_synthase (PF02898), PDZ (PF00595)

Associated metabolites:
NADP; NADPH; Calcium; L-Arginine; Citrulline; Oxygen; Water; Nitric oxide; N(omega)-Hydroxyarginine

Gene Ontology:
Function: protein binding; oxidoreductase activity; ion binding; fad or fadh2 binding; iron ion binding; nadp or nadph binding; monooxygenase activity; oxidoreductase activity, acting on paired donors, with incorporation or reduction of molecular oxygen, nadh or nadph as one donor, and incorporation of one atom of oxygen; heme binding; fmn binding; calmodulin binding; nitric-oxide synthase activity; cation binding; metal ion binding; binding; nucleotide binding; catalytic activity; transition metal ion binding; purine nucleoside binding; adenyl nucleotide binding; nucleoside binding
Process: cellular nitrogen compound metabolic process; nitrogen compound metabolic process; metabolic process; cellular nitrogen compound biosynthetic process; nitric oxide biosynthetic process; oxidation reduction

Protein: NOS1 mutant (gene NOS1, UniProt B3VK56, HMDBP10462, locus 12q24.2-q24.31); also called SubName: Nitric oxide synthase 1 (Neuronal), isoform CRA_c